Reaction: H2O + Dhurrin <-> beta-D-Glucose + (S)-4-Hydroxymandelonitrile (SABIO-RK)

Sorghum bicolor: beta-glucosidase (EC 3.2.1.21), Q41290. Source: The aglycone specificity-determining sites are different in 2, 4-dihydroxy-7-methoxy-1,4-benzoxazin-3-one (DIMBOA)-glucosidase (Maize beta -glucosidase) and dhurrinase (Sorghum beta -glucosidase) (PMID 10748038).
  Dhurrin + H2O => (S)-4-Hydroxymandelonitrile + beta-D-Glucose; recombinant; pH 5.8, 37 °C; Km(Dhurrin) 5e-05 ± 1e-05 M, kcat 77.7 ± 2.81 s^-1, kcat/Km(Dhurrin) 1.494e+06 M^-1 s^-1, concentration(Dhurrin) 3.1e-05 to 0.002 M
  Dhurrin + H2O => beta-D-Glucose + (S)-4-Hydroxymandelonitrile
  Dhurrin + H2O => (S)-4-Hydroxymandelonitrile + beta-D-Glucose
  H2O + Dhurrin => beta-D-Glucose + (S)-4-Hydroxymandelonitrile; inhibited by DIMBOA glucoside; rate law Competitive inhibition; recombinant; pH 5.8, 37 °C; Ki(DIMBOA glucoside) 9e-06 M, IC50(DIMBOA glucoside) 2.6e-05 M
Sorghum bicolor: beta-glucosidase (EC 3.2.1.21), Q41290. Source: Mutational and structural analysis of aglycone specificity in maize and sorghum beta-glucosidases (PMID 12684498).
  H2O + Dhurrin => beta-D-Glucose + (S)-4-Hydroxymandelonitrile; recombinant; pH 5.8, 37 °C; concentration(Dhurrin) 1e-05 to 0.0025 M, Km(Dhurrin) 6.1e-05 ± 1e-05 M, concentration(unknown compound) 0.001 to 0.004 mg/ml, kcat 14.3 ± 1.7 s^-1
  H2O + Dhurrin => (S)-4-Hydroxymandelonitrile + beta-D-Glucose
Zea mays: beta-glucosidase (EC 3.2.1.21), GLU1 (P49235). Source: The aglycone specificity-determining sites are different in 2, 4-dihydroxy-7-methoxy-1,4-benzoxazin-3-one (DIMBOA)-glucosidase (Maize beta -glucosidase) and dhurrinase (Sorghum beta -glucosidase) (PMID 10748038).
  Dhurrin + H2O => beta-D-Glucose + (S)-4-Hydroxymandelonitrile
  H2O + Dhurrin => (S)-4-Hydroxymandelonitrile + beta-D-Glucose
  H2O + Dhurrin => beta-D-Glucose + (S)-4-Hydroxymandelonitrile
  values for mutant Chim 2, pH 5.8, 37.0 °C: Km(Dhurrin) 0.00036 M, kcat(Dhurrin) 22.7 s^-1, kcat/Km(Dhurrin) 6.24e+04 M^-1 s^-1
  values for mutant Chim 15, pH 5.8, 37.0 °C: Km(Dhurrin) 0.00051 M, kcat(Dhurrin) 13.46 s^-1, kcat/Km(Dhurrin) 2.61e+04 M^-1 s^-1
  values for mutant Chim 16, pH 5.8, 37.0 °C: Km(Dhurrin) 0.0001 M, kcat(Dhurrin) 31.83 s^-1, kcat/Km(Dhurrin) 3.031e+05 M^-1 s^-1
  values for mutant Chim 21, pH 5.8, 37.0 °C: Km(Dhurrin) 9e-05 M, kcat(Dhurrin) 46.02 s^-1, kcat/Km(Dhurrin) 4.948e+05 M^-1 s^-1
  values for mutant Chim 22, pH 5.8, 37.0 °C: Km(Dhurrin) 0.00018 M, kcat(Dhurrin) 27.17 s^-1, kcat/Km(Dhurrin) 1.509e+05 M^-1 s^-1
Zea mays: beta-glucosidase (EC 3.2.1.21), GLU1 (P49235). Source: Mutational and structural analysis of aglycone specificity in maize and sorghum beta-glucosidases (PMID 12684498).
  Dhurrin + H2O => (S)-4-Hydroxymandelonitrile + beta-D-Glucose
  Dhurrin + H2O => beta-D-Glucose + (S)-4-Hydroxymandelonitrile
  H2O + Dhurrin => beta-D-Glucose + (S)-4-Hydroxymandelonitrile
  H2O + Dhurrin => (S)-4-Hydroxymandelonitrile + beta-D-Glucose
  values for mutant F205L, pH 5.8, 37.0 °C: Km(Dhurrin) 3.1e-05 M, kcat(Dhurrin) 0.16 s^-1
  values for mutant M263F, pH 5.8, 37.0 °C: Km(Dhurrin) 6.6e-05 M, kcat(Dhurrin) 0.21 s^-1
  values for mutant F466S, pH 5.8, 37.0 °C: Km(Dhurrin) 6.5e-05 M, kcat(Dhurrin) 0.55 s^-1
  values for mutant F466S, A467S, pH 5.8, 37.0 °C: Km(Dhurrin) 9.2e-05 M, kcat(Dhurrin) 0.59 s^-1
  values for mutant Y473F, pH 5.8, 37.0 °C: Km(Dhurrin) 4.7e-05 M, kcat(Dhurrin) 1.13 s^-1
  values for mutant F198V, F205L, P377A, pH 5.8, 37.0 °C: Km(Dhurrin) 5.8e-05 M, kcat(Dhurrin) 0.7 s^-1
  values for mutant Ch21, pH 5.8, 37.0 °C: Km(Dhurrin) 7.6e-05 M, kcat(Dhurrin) 1.32 s^-1
  values for mutant Ch16, pH 5.8, 37.0 °C: Km(Dhurrin) 0.000101 M, kcat(Dhurrin) 2.23 s^-1
  values for mutant Ch21-F198V, F205L, pH 5.8, 37.0 °C: Km(Dhurrin) 7e-05 M, kcat(Dhurrin) 2.08 s^-1
  values for mutant Ch16-F198V, F205L, pH 5.8, 37.0 °C: Km(Dhurrin) 0.000105 M, kcat(Dhurrin) 2.43 s^-1